MNXR168453: reaction in the MetaNetX namespace

Reaction: a 1-O-(1Z-alkenyl)-2-acyl-sn-glycero-3-phosphocholine + H2O = a 1-O-(1Z-alkenyl)-sn-glycero-3-phosphocholine + a fatty acid
Not balanced or not checked.
Compounds:
- a 1-O-(1Z-alkenyl)-2-acyl-sn-glycero-3-phosphocholine (MNXM1107269; chebi:77286), C11H20NO7P*2, charge 0, SMILES [*]/C=C\OC[C@H](COP(=O)([O-])OCC[N+](C)(C)C)OC([*])=O
- H2O (WATER; mnx:WATER), H2O, charge 0, SMILES [H]O[H]
- a 1-O-(1Z-alkenyl)-sn-glycero-3-phosphocholine (MNXM1107884; chebi:77287), C10H21NO6P*, charge 0, SMILES [*]/C=C\OC[C@@H](O)COP(=O)([O-])OCC[N+](C)(C)C
- a fatty acid (MNXM1371144; chebi:28868), CO2*, charge -1, SMILES [*]C(=O)[O-]

The same reaction in each source database:
- Rhea 44068: a 1-O-(1Z-alkenyl)-2-acyl-sn-glycero-3-phosphocholine + H2O = a 1-O-(1Z-alkenyl)-sn-glycero-3-phosphocholine + a fatty acid + H(+)
